# SAM regulon

Organism: Bacillus subtilis subsp. subtilis str. 168
Source: RegPrecise 3
Regulator type: RNA regulatory element
Size: 26 genes in 11 operons
Method: comparative genomics reconstruction; positions are relative to the first gene's start codon

Regulated operons:
Operon cysH-cysP-sat-cysC-cysG-sirB-sirC
  Element: ACTTATCAAGAGCGG... at -266 (score 83.4)
  cysH (BSU15570): Phosphoadenylyl-sulfate reductase [thioredoxin] (EC 1.8.4.8) / Adenylyl-sulfate reductase [thioredoxin] (EC 1.8.4.10)
  cysP (BSU15580): Sulfate permease, Pit-type
  sat (BSU15590): Sulfate adenylyltransferase, dissimilatory-type (EC 2.7.7.4)
  cysC (BSU15600): Adenylylsulfate kinase (EC 2.7.1.25)
  cysG (BSU15610): Uroporphyrinogen-III methyltransferase (EC 2.1.1.107)
  sirB (BSU15620): Sirohydrochlorin ferrochelatase (EC 4.99.1.4)
  sirC (BSU15630): Siroheme synthase / Precorrin-2 oxidase (EC 1.3.1.76)
Operon metK
  Element: ACTCTTATCCCGAGC... at -307 (score 73.2)
  metK (BSU30550): S-adenosylmethionine synthetase (EC 2.5.1.6)
Operon metE3
  Element: CCTTATCAAGAGAGG... at -183 (score 85.1)
  metE3 (BSU38960): Putative methionine synthase II (cobalamin-independent)
Operon metE2
  Element: CCTTATCAAGAGAGG... at -188 (score 94.8)
  metE2 (BSU38950): Putative methionine synthase II (cobalamin-independent)
Operon metN-metP-metQ
  Element: TCTCTTATCAAGAGA... at -213 (score 94.4)
  metN (BSU32750): Methionine ABC transporter ATP-binding protein
  metP (BSU32740): Methionine ABC transporter permease protein
  metQ (BSU32730): Methionine ABC transporter substrate-binding protein
Operon metI-metC
  Element: TCTTATCGTGAGAGG... at -187 (score 93.9)
  metI (BSU11870): Cystathionine gamma-synthase (EC 2.5.1.48)
  metC (BSU11880): Cystathionine beta-lyase (EC 4.4.1.8)
Operon metF
  Element: GTTCTTATCAAGAGA... at -208 (score 97.4)
  metF (BSU11010): 5,10-methylenetetrahydrofolate reductase (EC 1.5.1.20) / Homolog of homocysteine-binding domain
Operon metE
  Element: TCTCTTATCGAGAGT... at -284 (score 66.8)
  metE (BSU13180): 5-methyltetrahydropteroyltriglutamate--homocysteine methyltransferase (EC 2.1.1.14)
Operon mtnW-mtnX-mtnB-mtnD
  Element: TCTTATCAAGAGCAG... at -157 (score 83.2)
  mtnW (BSU13590): 2,3-diketo-5-methylthiopentyl-1-phosphate enolase
  mtnX (BSU13600): 2-hydroxy-3-keto-5-methylthiopentenyl-1-phosphate phosphatase
  mtnB (BSU13610): Methylthioribulose-1-phosphate dehydratase (EC 4.2.1.109)
  mtnD (BSU13620): 1,2-dihydroxy-3-keto-5-methylthiopentene dioxygenase (EC 1.13.11.54)
Operon mtnK-mtnA
  Element: TCTCTTATCGAGAGT... at -244 (score 58.3)
  mtnK (BSU13560): 5-methylthioribose kinase (EC 2.7.1.100)
  mtnA (BSU13550): Methylthioribose-1-phosphate isomerase (EC 5.3.1.23)
Operon yoaD-yoaC-yoaB
  Element: TTTTCTATCCAGAGA... at -176 (score 85.5)
  yoaD (BSU18560): Hydroxypyruvate reductase (EC 1.1.1.81)
  yoaC (BSU18550): Sugar kinase similar to xylulokinase, FGGY family
  yoaB (BSU18540): Predicted sulfate transporter

Biological process: Methionine biosynthesis
Effector: S-adenosylmethionine
Regulator family: RF00162
Regulog: SAM - Bacillales
